LPS lipid A biosynthesis in Buchnera aphidicola subsp. Acyrthosiphon pisum (strain Tuc7)

Class: Bacterial outer membrane biogenesis

Member: Bifunctional protein GlmU, gene glmU (BUAPTUC7_027), UniProt B8D6U4, EC 2.7.7.23, 2.3.1.157
  alpha-D-glucosamine 1-phosphate + acetyl-CoA = N-acetyl-alpha-D-glucosamine 1-phosphate + CoA + H(+) [RHEA:13725]
  N-acetyl-alpha-D-glucosamine 1-phosphate + UTP + H(+) = UDP-N-acetyl-alpha-D-glucosamine + diphosphate [RHEA:13509]
  Cofactors: Mg(2+)
  Location: Cytoplasm
  Evidence for the pathway: by sequence model
